Compound: 4-Aminopyridine
KEGG compound C13728
Also called: 4-AP

## Properties
* Formula: C5H6N2
* Exact mass: 94.0531
* Mol weight: 94.11

## Comment
* Same as: D04127

## Cross-references
* CAS: 504-24-5
* PubChem: 586317
* PDB-CCD: 4AP[PDBj]
* NIKKAJI: J1.568G
